Glutathione metabolism /// in Acinetobacter baumannii ATCC 19606 = CIP 70.34 = JCM 6841
Subsystem of Curated model of A. baumannii ATCC 19606 (BioModels MODEL2406250008), a genome-scale metabolic model of Acinetobacter baumannii ATCC 19606 = CIP 70.34 = JCM 6841. It holds 1 reaction and 2 genes.

1. glutathione:oxygen oxidoreductase, EC 1.8.3.3
   Oxygen + 2 Glutathione ⇌ Glutathione disulfide + Hydrogen peroxide  (cytoplasm)
   Genes: PROKKA_03207 or PROKKA_00947